EC 2.4.1.46: monogalactosyldiacylglycerol synthase (BRENDA) (part 1 of 2)
Reaction: UDP-alpha-D-galactose + a 1,2-diacyl-sn-glycerol = UDP + a 1,2-diacyl-3-O-(beta-D-galactosyl)-sn-glycerol
Class: Transferases > Glycosyltransferases > Hexosyltransferases
Synonyms: 1,2-diacylglycerol 3-beta-galactosyltransferase, atMGD1, atMGD2, atMGD3, galactosyltransferase, uridine diphosphogalactose-1,2-diacylglycerol, MGD, MGD1, MGD2, MGD3, MgdA, MGDG synthase, MGDG synthase 1, MGS, monogalactosyldiacylglycerol synthase, monogalactosyldiacylglycerol synthase 1, monogalactosyldiacylglycerol synthase A, monogalactosyldiacylglycerol synthase MGD1, monogalactosyldiacylglycerol synthase1, monoglucosyldiacylglycerol synthase, Sll1377, type A monogalactosyldiacylglycerol synthase, type B monogalactosyldiacylglycerol synthase, UDP galactose-1,2-diacylglycerol galactosyltransferase, UDP-galactose-diacylglyceride galactosyltransferase, UDP-galactose:1,2-diacylglycerol 3-beta-D-galactosyltransferase, UDP-galactose:diacylglycerol galactosyltransferase, uridine diphosphogalactose-1,2-diacylglycerol galactosyltransferase
KEGG pathways: Glycerolipid metabolism
MetaCyc pathways: galactolipid biosynthesis I

Protein:
- Spinacia oleracea, Cucumis sativus, Pisum sativum, Arabidopsis thaliana, Cucumis sp., Synechocystis sp. [Heemskerk 1987, Teucher 1991, Coves 1986, Coves 1988, Marechal 1994a, Marechal 1994b, Marechal 1995, Tietje 1998, Marechal 2000, Yamaryo 2006, Vojta 2007, Kobayashi 2007, Dubots 2010, Kobayashi 2009, Botte 2011, Yuzawa 2014, Selao 2014, Rocha 2016, Fujii 2014]
- L. cv. Aonagajibai; Cucumis sativus [Yamaryo 2003]
- L. cv. Aonagajibai, enzyme activity increases markedly during the first 4 days in dark-grown seedlings; Cucumis sativus [Ohta 1995]
- L. cv. Golf und Kleine Rheinländerin, pea; Pisum sativum [Tietje 1998]
- ecotype Columbia-0; Arabidopsis thaliana [Murakawa 2014]
- gene mgd1-1; Arabidopsis thaliana [Aronsson 2008]
- maximal activity in 14-18 days old rats; Rattus norvegicus [Wenger 1968]
- three MGDG synthase genes encoding MGD1, MGD2 and MGD3; Arabidopsis thaliana [Kobayashi 2008]
- type B, atMGD2; Arabidopsis sp. [Kobayashi 2004]
- var. pennsylvanicus; Bifidobacterium bifidum [Veerkamp 1974]
- B4FBN5; Zea mays [Myers 2011]
- CT0344 (Q8KFI2) (putative); Chlorobaculum tepidum [Masuda 2011]
- MGD A (Q9SM44) (isoenzyme MGD A); Spinacia oleracea [Miege 1999]
- MGD A (Q9SM44) (molecular modeling using the X-ray structure of Escherichia coli UDP-alpha-D-(N-acetyl)-glucosamine:N-acetylmuramyl-(pentapeptide)pyrophosphoryl-undecaprenyl-4beta-D-(N-acetyl)-glucosaminyl transferase as a template); Spinacia oleracea [Botte 2005]
- MGD1 (O81770); Arabidopsis thaliana [Nitenberg 2020, Fujii 2017]
- MGD1 (O81770) (isoenzyme mgd 1); Arabidopsis thaliana [Jarvis 2000]
- MGD1 (O81770), MGD2 (O82730), MGD3 (Q9SI93) (MGD1 (O81770): isoenzyme MGD A; MGD2 (O82730): isoenzyme mgd B; MGD3 (Q9SI93): isoenzyme mgd C); Arabidopsis thaliana [Marechal 2000]
- MGD2 (O82730) (atMGD1; MGD2 (O82730): atMGD3); Arabidopsis thaliana [Kobayashi 2004]
- MGD2 (O82730), MGD3 (Q9SI93) (type A isozyme MGD1; MGD2 (O82730): type B isozyme MGD2; MGD3 (Q9SI93): MGD3; type B isozyme MGD3); Arabidopsis thaliana [Kobayashi 2009]
- MGD3 (Q0DWQ1); Oryza sativa Japonica Group [Basnet 2019]
- OsMGD (Q7XZR6); Oryza sativa, Oryza sativa Indica Group [Wang 2014, Zhang 2016]
- SeMGD1 (S6B542), SeMGD2 (S6BK49); Sesamum indicum, Sesamum indicum 4294 [Shimojima 2013]

Natural substrates and products:
- MGDG synthase catalyzes the final step in thylakoid membrane lipid monogalactosyldiacylglycerol, MGDG, biosynthesis in the plastid envelope; Arabidopsis thaliana [Kobayashi 2007]
- in etiolated seedlings white light induces a transient increase in MGD mRNA, followed by a subsequent increase in enzyme activity. When cotyledons were detached from seedlings, these light-induced changes diminished; Cucumis sativus [Yamaryo 2003]
- mono- and digalactosyldiacylglycerol constitute the bulk of membrane lipids in plant chloroplasts and are essential for chloroplast biogenesis and photoautotrophic growth. Type B monogalactosyldiacylglycerol synthases are involved in phosphate starvation-induced lipid remodeling and are crucial for low-phosphate adaptation, overview; Arabidopsis thaliana [Kobayashi 2008]
- regulation of MGDGsynthesis by phosphatidic acid, which is a general precursor in the synthesis of all glycerolipids and is also a signaling molecule in plants; Arabidopsis thaliana [Dubots 2010]
- UDP-alpha-D-galactose + 1,2-diacyl-sn-glycerol -> UDP + 1,2-diacyl-3-O-(beta-D-galactosyl)-sn-glycerol; Arabidopsis thaliana, Synechocystis sp., Sesamum indicum, Sesamum indicum 4294, Oryza sativa [Yuzawa 2014, Selao 2014, Shimojima 2013, Murakawa 2014, Wang 2014, Fujii 2014]
- UDP-alpha-D-galactose + 1,2-diacyl-sn-glycerol => UDP + 1,2-diacyl-3-O-(beta-D-galactosyl)-sn-glycerol; Arabidopsis thaliana [Rocha 2016]
- UDP-galactose + 1,2-diacyl-sn-glycerol -> UDP + 3-beta-D-galactosyl-1,2-diacyl-sn-glycerol (MGD activity is reversibly regulated by reduction and oxidation in vitro); Cucumis sativus [Yamaryo 2006]
- UDP-galactose + 1,2-diacyl-sn-glycerol -> UDP + 3-beta-D-galactosyl-1,2-diacyl-sn-glycerol (type B MGDG synthases may have roles during pollen germination and pollen tube growth and may be acting primarily to supply MGDG as a precursor for DGDG synthesis. Expression of atMGD2 and atMGD3, but not atMGD1, is strongly induced during phosphate starvation, particularly in roots); Arabidopsis thaliana, Arabidopsis sp. [Kobayashi 2004]
- UDPgalactose + 1,2-diacylglycerol -> UDP + 3-beta-D-galactosyl-1,2-diacylglycerol (enzyme is responsible for the biosynthesis of monogalactosyl diglyceride in brain and may function significantly in myelination); Rattus norvegicus [Wenger 1968]
- UDPgalactose + 1,2-diacylglycerol -> UDP + 3-beta-D-galactosyl-1,2-diacylglycerol (involved in biosynthesis of monogalactosyldiacylglycerol); Spinacia oleracea [Coves 1988]
- UDPgalactose + 1,2-diacylglycerol -> UDP + 3-beta-D-galactosyl-1,2-diacylglycerol (last step in monogalactosyldiacylglycerol biosynthesis); Spinacia oleracea, Pisum sativum, Cucumis sativus, Arabidopsis thaliana [Marechal 2000]

Substrates and products:
- binding site for UDP-Gal lays in the cleft separating the two Rossmann folds involving residues of a conserved UDP-sugar binding pocket in the C-domain; Arabidopsis thaliana [Dubots 2010]
- reaction is proposed to to occur in a single displacement SN2 mechanism, with formation of an oxocarbenium ion transition state assisted by a catalytic base, H155. Phosphatidylglycerol binds to the active site where it is stabilized by interactions involving residues P189 and H155, creating an acid-base charge-relay system; Arabidopsis thaliana [Nitenberg 2020]
- UDP-alpha-D-galactose + 1,2-dilinoleoylglycerol -> UDP + 3-beta-D-galactosyl-1,2-dilinoleoylglycerol; Spinacia oleracea [Marechal 1994a]
- UDP-galactose + 1,2-diacylglycerol -> UDP + 3-beta-D-galactosyl-1,2-diacyl-sn-glycerol; Arabidopsis thaliana [Botte 2011]
- UDP-galactose + 1,2-diacylglycerol -> UDP + 3-beta-D-galactosyl-1,2-diacylglycerol; Spinacia oleracea, Bifidobacterium bifidum, Cucumis sativus, Pisum sativum, Arabidopsis thaliana [Heemskerk 1987, Veerkamp 1974, Teucher 1991, Coves 1986, Coves 1988, Marechal 1994a, Marechal 1994b, Ohta 1995, Marechal 1995, Tietje 1998, Miege 1999, Marechal 2000]
- UDP-galactose + 1,2-diacylglycerol -> UDP + 3-beta-D-galactosyl-1,2-diacylglycerol (requires the 1,2-isomer of the diglyceride substrate and prefers diglycerides with long-chain-saturated fatty acid constituents; product: i.e. 1,2-di-O-acyl-(beta-D-galactopyranosyl)-sn-glycerol); Rattus norvegicus [Wenger 1968]
- UDP-galactose + 1,2-dicaproylglycerol -> UDP + 3-beta-D-galactosyl-1,2-dicaproylglycerol; Rattus norvegicus [Wenger 1968]
- UDP-galactose + 1,2-didecanoylglycerol -> UDP + 3-beta-D-galactosyl-1,2-didecanoylglycerol; Rattus norvegicus [Wenger 1968]
- UDP-galactose + 1,2-dilauroylglycerol -> UDP + 3-beta-D-galactosyl-1,2-dilauroylglycerol; Rattus norvegicus [Wenger 1968]
- UDP-galactose + 1,2-dilinoleoylglycerol -> UDP + 3-beta-D-galactosyl-1,2-dilinoleoylglycerol; Rattus norvegicus, Spinacia oleracea, Arabidopsis thaliana [Wenger 1968, Marechal 2000]
- UDP-galactose + 1,2-dilinoleoylglycerol -> UDP + 3-beta-D-galactosyl-1,2-dilinoleoylglycerol (best substrate); Spinacia oleracea [Marechal 1994a]
- UDP-galactose + 1,2-dilinoleoylglycerol -> UDP + 3-beta-D-galactosyl-1,2-dilinoleoylglycerol (preferred substrate); Arabidopsis thaliana [Marechal 2000]
- UDP-galactose + 1,2-dioleoylglycerol -> UDP + 3-beta-D-galactosyl-1,2-dioleoylglycerol; Spinacia oleracea, Rattus norvegicus, Arabidopsis thaliana [Heemskerk 1987, Wenger 1968, Teucher 1991, Marechal 1994a, Marechal 1994b, Marechal 2000]
- UDP-galactose + 1,2-dipalmitoylglycerol -> UDP + 3-beta-D-galactosyl-1,2-dipalmitoylglycerol; Rattus norvegicus, Bifidobacterium bifidum [Wenger 1968, Veerkamp 1974]
- UDP-galactose + 1,2-distearoylglycerol -> UDP + 3-beta-D-galactosyl-1,2-distearoylglycerol; Spinacia oleracea, Rattus norvegicus [Heemskerk 1987, Wenger 1968]
- UDP-galactose + 1,2-myristoylglycerol -> UDP + 3-beta-D-galactosyl-1,2-myristoylglycerol; Rattus norvegicus [Wenger 1968]
- UDP-galactose + sn-1,2-dioleoylglycerol -> UDP + 3-beta-D-galactosyl-1,2-dioleoyl-sn-glycerol; Chlorobaculum tepidum [Masuda 2011]
- UDP-galactose + sn-1-oleoyl-sn-2-palmitoyl-glycerol -> UDP + 3-beta-D-galactosyl-sn-1-oleoyl-sn-2-palmitoyl-glycerol; Chlorobaculum tepidum [Masuda 2011]

Metals and ions:
- Ca2+ (addition of cation stimulates, efficiency in descending order: Mn2+, Co2+, Mg2+, Fe2+, Ca2+, Ni2+, K+, Na+); Bifidobacterium bifidum [Veerkamp 1974]
- Co2+ (addition of cation stimulates, efficiency in descending order: Mn2+, Co2+, Mg2+, Fe2+, Ca2+, Ni2+, K+, Na+); Bifidobacterium bifidum [Veerkamp 1974]
- Fe2+ (addition of cation stimulates, order of efficiency in descending order: Mn2+, Co2+, Mg2+, Fe2+, Ca2+, Ni2+, K+, Na+); Bifidobacterium bifidum [Veerkamp 1974]
- K+ (addition of cation stimulates, efficiency in descending order: Mn2+, Co2+, Mg2+, Fe2+, Ca2+, Ni2+, K+, Na+); Bifidobacterium bifidum [Veerkamp 1974]
- Mg2+ (addition of cation stimulates, efficiency in descending order: Mn2+, Co2+, Mg2+, Fe2+, Ca2+, Ni2+, K+ , Na+); Bifidobacterium bifidum [Veerkamp 1974]
- Mg2+ (cation not required); Spinacia oleracea [Heemskerk 1987]
- Mg2+ (stimulates); Spinacia oleracea, Rattus norvegicus [Heemskerk 1987, Wenger 1968]
- Mn2+ (addition of cation stimulates, efficiency in descending order: Mn2+, Co2+, Mg2+, Fe2+, Ca2+, Ni2+, K+, Na+); Bifidobacterium bifidum [Veerkamp 1974]
- Mn2+ (stimulates, cation not required); Spinacia oleracea [Heemskerk 1987]
- Na+ (addition of cation stimulates, efficiency in descending order: Mn2+, Co2+, Mg2+, Fe2+, Ca2+, Ni2+, K+, Na+); Bifidobacterium bifidum [Veerkamp 1974]
- Ni2+ (addition of cation stimulates, efficiency in descending order: Mn2+, Co2+, Mg2+, Fe2+, Ca2+, Ni2+, K+, Na+); Bifidobacterium bifidum [Veerkamp 1974]
- Zn2+ (1 mM, stimulation, inhibition at 10 mM); Spinacia oleracea [Heemskerk 1987]

Activators (+):
- intramolecular disulfide bonds are involved in MGD activation; Cucumis sativus [Yamaryo 2006]
- purified enzyme is not activated by lipids; Spinacia oleracea [Teucher 1991]
- illumination (3fold increase of activity in dark-grown seedlings 42 h after illumination); Cucumis sativus [Ohta 1995]
- Lipid (addition of lipids extracted from chloroplast membranes is necessary to reveal activity of highly delipidated enzyme fraction); Spinacia oleracea [Coves 1988]
- myristic acid (stimulates); Bifidobacterium bifidum [Veerkamp 1974]
- palmitic acid (stimulates); Bifidobacterium bifidum [Veerkamp 1974]
- phosphatidic acid; Sesamum indicum [Shimojima 2013]
- phosphatidic acid (allosterically activates MGD1, half-maximal activation at about 0.2 mol%. With 0.15 mol% of phosphatidic acid, the enzyme velocity versus substrate curve is sigmoid, whereas with 1.5 mol% of phosphatidic acid, the curve is hyperbolic. MGDG synthase activity of leaf homogenates is dependent on the constant presence of phosphatidic acid, decrease of phosphatidic acid production leads to a decrease of the MGDG synthase activity. Molecular discrimination of phosphatidic acid and phosphatidylglycerol binding sites, overview); Arabidopsis thaliana [Dubots 2010]
- phosphatidylethanolamine (mild activity-enhancing effect (60%, at 40 mol percent concentration)); Synechocystis sp. [Selao 2014]
- phosphatidylglycerol (best activator of partially purified, delipidated enzyme); Spinacia oleracea [Coves 1988]
- phosphatidylinositol (activation of partially purified, delipidated enzyme); Spinacia oleracea [Coves 1988]
- SDS (stimulates); Bifidobacterium bifidum [Veerkamp 1974]
- sulfolipid (activation of partially purified, delipidated enzyme); Spinacia oleracea [Coves 1988]
- sulfoquinovosyldiacylglycerol (most potent activator (100% increase of activity at 10 mol percent concentration)); Synechocystis sp. [Selao 2014]

Inhibitors (-):
- 4-hydroxymercuribenzoic acid (0.01 mM, 65% inhibition); Spinacia oleracea [Heemskerk 1987]
- Cd2+; Spinacia oleracea [Heemskerk 1987]
- citraconic anhydride (0.01 and 0.05 mM, 47% and 97% inactivation after 30 min, respectively); Spinacia oleracea [Marechal 1995]
- Cu2+ (25 mM, complete inhibition); Bifidobacterium bifidum [Veerkamp 1974]
- dexamethasone; Arabidopsis thaliana [Fujii 2014]
- digalactosyldiacylglycerol; Synechocystis sp. [Selao 2014]
- galvestine-1 (competitive to diacylglycerol); Arabidopsis thaliana [Botte 2011]
- galvestine-2; Arabidopsis thaliana [Botte 2011]
- monogalactosyldiacylglycerol; Synechocystis sp. [Selao 2014]
- N-ethylmaleimide (0.005-0.1 mM, complete inhibition of solubilized enzyme; 0.5 mM, 57% inhibition); Spinacia oleracea [Heemskerk 1987]
- N-ethylmaleimide (0.15 mM, 65% inactivation after 10 min, recombinant isoenzyme MGD A, preincubation with diacylglycerol and/or phosphatidylglycerol protects); Spinacia oleracea [Miege 1999]
- N-ethylmaleimide (5 mM, complete inactivation of enzyme in envelope membranes, 0.008 mM, complete inactivation of solubilized enzyme, preincubation with 1,2-dioleoylglycerol protects); Spinacia oleracea [Marechal 1995]
- o-phenanthroline (0.1 mM, 55% inhibition, 1,2-dioleoylglycerol protects and activates enzyme); Spinacia oleracea [Marechal 1995]
- oleic acid (0.3 mM, 58% inhibition); Spinacia oleracea [Heemskerk 1987]
- tert-butyoxycarbonyl-L-methionine hydrosuccinimidyl ester (0.2 mM, almost complete inactivation after 30 min); Spinacia oleracea [Marechal 1995]
- UDP; Spinacia oleracea [Teucher 1991, Marechal 1995]
- UDP (0.15 mM, 79% inhibition); Spinacia oleracea [Heemskerk 1987]
- UDP (competitive vs. UDP-galactose); Spinacia oleracea [Coves 1988]
- Zn2+; Spinacia oleracea [Teucher 1991]
- Zn2+ (10 mM, complete inhibition, stimulation at 1 mM); Spinacia oleracea [Heemskerk 1987]

Ki:
- 0.008 mM for UDP; Spinacia oleracea [Coves 1988]
- 0.026 mM for UDP (UDPgalactose as the varied substrate); Spinacia oleracea [Marechal 1995]
- 0.052 mM for UDP (dioleoylglycerol as the varied substrate); Spinacia oleracea [Marechal 1995]

IC50:
- 0.01 mM for galvestine-1 (pH 7.8, temperature not specified in the publication); Arabidopsis thaliana [Botte 2011]
- 0.012 mM for galvestine-2 (pH 7.8, temperature not specified in the publication); Arabidopsis thaliana [Botte 2011]

KM:
- Km value for 1,2-dioleyolglycerol and 1,2-dilinoleoylglycerol in mixed micelles and envelope membrane vesicles expressed as mol fractions; Spinacia oleracea [Marechal 1994a]
- 0.0022 mM for 1,2-dilinoleoylglycerol (in envelope membrane vesicles); Spinacia oleracea [Marechal 1994a]
- 0.0183 mM for UDP-galactose (pH 7.8, 30°C); Chlorobaculum tepidum [Masuda 2011]
- 0.02 mM for dioleoylglycerol (in envelope membrane vesicles, at 0.25 mg/ml protein); Spinacia oleracea [Marechal 1994a]
- 0.04 mM for UDPgalactose; Spinacia oleracea [Heemskerk 1987]
- 0.087 mM for UDPgalactose (cosubstrate dioleoylglycerol); Bifidobacterium bifidum [Veerkamp 1974]
- 0.1 mM for UDPgalactose; Spinacia oleracea [Coves 1988, Marechal 1994b]
- 0.18 mM for dioleoylglycerol (bulk concentration); Spinacia oleracea [Marechal 1994b]
- 1 mM for diacylglycerol; Spinacia oleracea [Coves 1988]

Specific activity:
- 0.0531 µmol/min/mg (purified His tagged protein, not significantly influenced by phosphatidic acid, pH 7.8, 30°C); Chlorobaculum tepidum [Masuda 2011]
- 2.2-3.2 µmol/min/mg; Spinacia oleracea [Teucher 1991]
- 7.04 µmol/min/mg (membrane fraction of mgdA expressing Escherichia coli, not significantly influenced by phosphatidic acid, pH 7.8, 30°C); Chlorobaculum tepidum [Masuda 2011]

Function:
- malfunction (an enzyme.deficient mutant has dwarf and albino phenotypes and the development of its thylakoid membranes is almost completely perturbed); Arabidopsis thaliana [Yuzawa 2014]
- malfunction (enzyme knockout causes albino seedlings. Strong enzyme suppression causes substantial decreases in galactolipid content in cotyledons, leading to severe defects in the formation of thylakoid membranes and impaired photosynthetic electron transport); Arabidopsis thaliana [Fujii 2014]
- metabolism (the enzyme catalyzes the final step of monogalactosyldiacylglycerol synthesis in plants, regulation of MGDG synthesis during chloroplast development, overview); Arabidopsis thaliana, Cucumis sp. [Kobayashi 2009]
- metabolism (the galactolipid monogalactosyldiacylglycerol is the major lipid in plastids, and is mainly synthesized in inner plastid envelopes, where monogalactosyldiacylglycerol synthase 1, MGD1, catalyses the last step of its production); Arabidopsis thaliana [Aronsson 2008]
- physiological function (MGD1 induces a reorganization of lipids by attracting diacylglycerol molecules to create an optimal platform for binding); Arabidopsis thaliana [Nitenberg 2020]
- physiological function (MGD1 is an inner envelope membrane-associated protein of chloroplasts and is responsible for the bulk of galactolipid biosynthesis in green tissues, overview. MGD1 function is indispensable for thylakoid membrane biogenesis and embryogenesis); Arabidopsis thaliana [Kobayashi 2009]
- physiological function (MGD1 is the main MGDG synthase expressed in leaves and is essential for chloroplast development, and enrichment of chloroplast membranes with monogalactosyldiacylglycerols); Arabidopsis thaliana [Dubots 2010]
- physiological function (compared to wild-type, transgenic Nicotiana tabacum plants overexpressing rice monogalactosyldiacylglycerol synthase (MGD) gene and wild-type tobacco plants exposed to AlCl3 exhibit rapid regrowth of roots after removal of Al and less damage to membrane integrity and lipid peroxidation under Al stress, while the Al accumulation shows no difference between wild-type and transgenic plants. Al treatment dramatically decreases the content of monogalactosyldiacylglycerol and the ratio of monogalactosyldiacylglycerol to digalactosyldiacylglycerol in wild-type plants, while it is unchanged in transgenic plants. The stable monogalactosyldiacylglycerol level and the ratio of monogalactosyldiacylglycerol/digalactosyldiacylglycerol contribute to maintain the membrane stability and permeability. Al causes a significant increase in phospholipids in wild-type plants, resulting in a high proportion of phospholipids and low proportion of galactolipids, but these proportions are unaffected in transgenic plants); Oryza sativa Indica Group [Zhang 2016]
- physiological function (complete loss causes kernel lethality owing to failure in both endosperm and embryo development); Zea mays [Myers 2011]
- physiological function (enzyme overexpression improves salt tolerance in tobacco); Oryza sativa [Wang 2014]
- physiological function (essential gene, growth impaired in knockdown mutant, role in chlorosome biogenesis); Chlorobaculum tepidum [Masuda 2011]
- physiological function (isoform MGD1 function may link galactolipid synthesis with the coordinated transcriptional regulation of chloroplasts and other organelles during cotyledon greening); Arabidopsis thaliana [Fujii 2014]
- physiological function (isoform MGD3 plays a role in plant growth under sucrose-replete conditions. Isoform MGD3 plays an important role in supplying 1,2-diacyl-3-O-(beta-D-galactosyl)-sn-glycerol as a component of extraplastidial membranes to support enhanced plant growth under conditions of carbon excess); Arabidopsis thaliana [Murakawa 2014]
- physiological function (strong MGD1 suppression causes a 36% loss of monogalactosyldiacylglycerol in etiolated seedlings, together with a 41% decrease in total protochlorophyllide content. The loss of monogalactosyldiacylglycerol perturbes etioplast membrane structures and impaires the formation of the photoactive protochlorophyllide-light-dependent NADPH:protochlorophyllide oxidoreductase-NADPH complex and its oligomerization, without affecting light-dependent NADPH:protochlorophyllide oxidoreductase accumulation. The MGD1 suppression also impairs the formation of protochlorophyllide from protoporphyrin IX via multiple enzymatic reactions in etioplast membranes. Monogalactosyldiacylglycerol biosynthesis at an early germination stage is particularly important for protochlorophyllide accumulation); Arabidopsis thaliana [Fujii 2017]
- physiological function (the leaves of Mgd2 mutants shows reduced monogalactosyldiacylglycerol (about 11.6%) and digalactosyldiacylglycerol (about 9.5%) content with chlorophyll a content decreased by about 23%, consequently affecting the photosynthesis. The mutants also exhibit poor agronomic performance with plant height and panicle length decreased by about 12.2 and about 7.3%, respectively. The number of filled grains per panicle is reduced by 43.8%, while the 1000 grain weight is increased by about 6.3% in the mutants. The milled rice of mutants also has altered pasting properties and decreased linoleic acid content (26.6%)); Oryza sativa Japonica Group [Basnet 2019]
- physiological function (tye B isozyme MGD3 is localized in the outer envelopes and has no important role in chloroplast biogenesis or plant development under nutrient-sufficient conditions, but type B MGD genes are essential for alternative galactolipid biosynthesis during phosphate starvation, overview); Arabidopsis thaliana [Kobayashi 2009]
- physiological function (type B isozyme MGD2 is localized in the outer envelopes and has no important role in chloroplast biogenesis or plant development under nutrient-sufficient conditions, but type B MGD genes are essential for alternative galactolipid biosynthesis during phosphate starvation, overview); Arabidopsis thaliana [Kobayashi 2009]

References:
[Heemskerk 1987] Heemskerk, J.W.M.; Jacobs, F.H.H.; Scheijen, M.A.M.; Helsper, J.P.F.G.; Wintermans, J.F.G.M. Characterization of galactosyltransferases in spinach chloroplast envelopes (1987), Biochim. Biophys. Acta, 918, 189-203.
[Wenger 1968] Wenger, D.A.; Petipas, J.W.; Pieringer, R.A. The metabolism of glyceride glycolipids. II. Biosynthesis of monogalactosyl diglyceride from uridine diphosphate galactose and diglyceride in brain (1968), Biochemistry, 7, 3700-3707.
[Veerkamp 1974] Veerkamp, J.H. Biochemical changes in Bifidobacterium bifidum var. pennsylvanicus after cell-wall inhibition. VI. Biosynthesis of the galactosyldiglycerides (1974), Biochim. Biophys. Acta, 348, 23-34.
[Teucher 1991] Teucher, T.; Heinz, E. Purification of UDP-galactose: diacylglycerol galactosyltransferase from chloroplast envelopes of spinach (Spinacia oleracea L.) (1991), Planta, 184, 319-326.
[Coves 1986] Coves, J.; Block, M.A.; Joyard, J.; Douce, R. Solubilization and partial purification of UDP-galactose:diacylglycerol galactosyltransferase activity from spinach chloroplast envelope (1986), FEBS Lett., 208, 401-406.
[Coves 1988] Coves, J.; Joyard, J.; Douce, R. Lipid requirement and kinetic studies of solubilized UDP-galactose:diacylglycerol galactosyltransferase activity from spinach chloroplast envelope membranes (1988), Proc. Natl. Acad. Sci. USA, 85, 4966-4970.
[Marechal 1994a] Marechal, E.; Block, M.A.; Joyard, J.; Douce, R. Comparison of the kinetic properties of MGDG synthase in mixed micelles and in envelope membranes from spinach chloroplast (1994), FEBS Lett., 352, 307-310.
[Marechal 1994b] Marechal, E.; Block, M.A.; Joyard, J.; Douce, R. Kinetic properties of monogalactosyldiacylglycerol synthase from spinach chloroplast envelope membranes (1994), J. Biol. Chem., 269, 5788-5798.
[Ohta 1995] Ohta, H.; Shimojima, M.; Ookata, K.; Masuda, T.; Shioi, Y.; Takamiya, K.i. A close relationship between increases in galactosyltransferase activity and the accumulation of galactolipids during plastid development in cucumber seedlings (1995), Plant Cell Physiol., 36, 1115-1120.
[Marechal 1995] Marechal, E.; Miege, C.; Block, M.A.; Douce, R.; Joyard, J. The catalytic site of monogalactosyldiacylglycerol synthase from spinach chloroplast envelope membranes. Biochemical analysis of the structure and of the metal content (1995), J. Biol. Chem., 270, 5714-5722.
[Tietje 1998] Tietje, C.; Heinz, E. Uridine-diphospho-sulfoquinovose:diacylglycerol sulfoquinovosyltransferase activity is concentrated in the inner membrane of chloroplast envelopes (1998), Planta, 206, 72-78.
[Miege 1999] Miege, C.; Marechal, E.; Shimojima, M.; Awai, K.; Block, M.A.; Ohta, H.; Takamiya, K.I.; Douce, R.; Joyard, J. Biochemical and topological properties of type A MGDG synthase, a spinach chloroplast envelope enzyme catalyzing the synthesis of both prokaryotic and eukaryotic MGDG (1999), Eur. J. Biochem., 265, 990-1001.
[Marechal 2000] Marechal, E.; Awai, K.; Block, M.A.; Brun, D.; Masuda, T.; Shimada, H.; Takamiya, K.I.; Ohta, H.; Joyard, J. The multigenic family of monogalactosyl diacylglycerol synthases (2000), Biochem. Soc. Trans., 28, 732-738.
[Jarvis 2000] Jarvis, P.; Dormann, P.; Peto, C.A.; Lutes, J.; Benning, C.; Chory, J. Galactolipid deficiency and abnormal chloroplast development in the Arabidopsis MGD synthase 1 mutant (2000), Proc. Natl. Acad. Sci. USA, 97, 8175-8179.
[Botte 2005] Botte, C.; Jeanneau, C.; Snajdrova, L.; Bastien, O.; Imberty, A.; Breton, C.; Marechal, E. Molecular modelling and site directed mutagenesis of plant chloroplast MGDG synthase reveal critical residues for activity (2005), J. Biol. Chem., 280, 34691-34701.
[Yamaryo 2003] Yamaryo, Y.; Kanai, D.; Awai, K.; Shimojima, M.; Masuda, T.; Shimada, H.; Takamiya, K.; Ohta, H. Light and cytokinin play a co-operative role in MGDG synthesis in greening cucumber cotyledons (2003), Plant Cell Physiol., 44, 844-855.
[Kobayashi 2004] Kobayashi, K.; Awai, K.; Takamiya, K.; Ohta, H. Arabidopsis type B monogalactosyldiacylglycerol synthase genes are expressed during pollen tube growth and induced by phosphate starvation (2004), Plant Physiol., 134, 640-648.
[Yamaryo 2006] Yamaryo, Y.; Motohashi, K.; Takamiya, K.; Hisabori, T.; Ohta, H. In vitro reconstitution of monogalactosyldiacylglycerol (MGDG) synthase regulation by thioredoxin (2006), FEBS Lett., 580, 4086-4090.
[Vojta 2007] Vojta, L.; Soll, J.; Boelter, B. Protein transport in chloroplasts - targeting to the intermembrane space (2007), FEBS J., 274, 5043-5054.
[Kobayashi 2008] Kobayashi, K.; Awai, K.; Nakamura, M.; Nagatani, A.; Masuda, T.; Ohta, H. Type B monogalactosyldiacylglycerol synthases are involved in phosphate starvation-induced lipid remodeling and are crucial for low-phosphate adaptation (2008), Plant J., 57, 322-331.
[Kobayashi 2007] Kobayashi, K.; Kondo, M.; Fukuda, H.; Nishimura, M.; Ohta, H. Galactolipid synthesis in chloroplast inner envelope is essential for proper thylakoid biogenesis, photosynthesis, and embryogenesis (2007), Proc. Natl. Acad. Sci. USA, 104, 17216-17221.
[Dubots 2010] Dubots, E.; Audry, M.; Yamaryo, Y.; Bastien, O.; Ohta, H.; Breton, C.; Marechal, E.; Block, M.A. Activation of the chloroplast monogalactosyldiacylglycerol synthase, MGD1, by phosphatidic acid and phosphatidylglycerol (2010), J. Biol. Chem., 285, 6003-6011.
[Kobayashi 2009] Kobayashi, K.; Nakamura, Y.; Ohta, H. Type A and type B monogalactosyldiacylglycerol synthases are spatially and functionally separated in the plastids of higher plants (2009), Plant Physiol. Biochem., 47, 518-525.
[Aronsson 2008] Aronsson, H. The galactolipid monogalactosyldiacylglycerol (MGDG) contributes to photosynthesis-related processes in Arabidopsis thaliana (2008), Plant Signal. Behav., 3, 1093-1095.
[Botte 2011] Botte, C.Y.; Deligny, M.; Roccia, A.; Bonneau, A.L.; Saidani, N.; Hardre, H.; Aci, S.; Yamaryo-Botte, Y.; Jouhet, J.; Dubots, E.; Loizeau, K.; Bastien, O.; Brehelin, L.; Joyard, J.; Cintrat, J.C.; Falconet, D.; Block, M.A.; Rousseau, B.; Lopez, R.; Marechal, E. Chemical inhibitors of monogalactosyldiacylglycerol synthases in Arabidopsis thaliana (2011), Nat. Chem. Biol., 7, 834-842.
[Myers 2011] Myers, A.M.; James, M.G.; Lin, Q.; Yi, G.; Stinard, P.S.; Hennen-Bierwagen, T.A.; Becraft, P.W. Maize opaque5 encodes monogalactosyldiacylglycerol synthase and specifically affects galactolipids necessary for amyloplast and chloroplast function (2011), Plant Cell, 23, 2331-2347.
[Masuda 2011] Masuda, S.; Harada, J.; Yokono, M.; Yuzawa, Y.; Shimojima, M.; Murofushi, K.; Tanaka, H.; Masuda, H.; Murakawa, M.; Haraguchi, T.; Kondo, M.; Nishimura, M.; Yuasa, H.; Noguchi, M.; Oh-Oka, H.; Tanaka, A.; Tamiaki, H.; Ohta, H. A monogalactosyldiacylglycerol synthase found in the green sulfur bacterium Chlorobaculum tepidum reveals important roles for galactolipids in photosynthesis (2011), Plant Cell, 23, 2644-2658.
[Yuzawa 2014] Yuzawa, Y.; Shimojima, M.; Sato, R.; Mizusawa, N.; Ikeda, K.; Suzuki, M.; Iwai, M.; Hori, K.; Wada, H.; Masuda, S.; Ohta, H. Cyanobacterial monogalactosyldiacylglycerol-synthesis pathway is involved in normal unsaturation of galactolipids and low-temperature adaptation of Synechocystis sp. PCC 6803 (2014), Biochim. Biophys. Acta, 1841, 475-483.
[Selao 2014] Selao, T.; Zhang, L.; Ari๖z, C.; Wieslander, A.; Norling, B. Subcellular localization of monoglucosyldiacylglycerol synthase in Synechocystis sp. PCC6803 and its unique regulation by lipid environment (2014), PLoS ONE, 9, e88153.
[Shimojima 2013] Shimojima, M.; Watanabe, T.; Madoka, Y.; Koizumi, R.; Yamamoto, M.P.; Masuda, K.; Yamada, K.; Masuda, S.; Ohta, H. Differential regulation of two types of monogalactosyldiacylglycerol synthase in membrane lipid remodeling under phosphate-limited conditions in sesame plants (2013), Front. Plant Sci., 4, 469.
[Murakawa 2014] Murakawa, M.; Shimojima, M.; Shimomura, Y.; Kobayashi, K.; Awai, K.; Ohta, H. Monogalactosyldiacylglycerol synthesis in the outer envelope membrane of chloroplasts is required for enhanced growth under sucrose supplementation (2014), Front. Plant Sci., 5, 280.
[Rocha 2016] Rocha, J.; Sarkis, J.; Thomas, A.; Pitou, L.; Radzimanowski, J.; Audry, M.; Chazalet, V.; de Sanctis, D.; Palcic, M.M.; Block, M.A.; Girard-Egrot, A.; Marechal, E.; Breton, C. Structural insights and membrane binding properties of MGD1, the major galactolipid synthase in plants (2016), Plant J., 85, 622-633.
[Wang 2014] Wang, S.; Uddin, M.I.; Tanaka, K.; Yin, L.; Shi, Z.; Qi, Y.; Mano, J.; Matsui, K.; Shimomura, N.; Sakaki, T.; Deng, X.; Zhang, S. Maintenance of chloroplast structure and function by overexpression of the rice monogalactosyldiacylglycerol synthase gene leads to enhanced salt tolerance in tobacco (2014), Plant Physiol., 165, 1144-1155.
[Fujii 2014] Fujii, S.; Kobayashi, K.; Nakamura, Y.; Wada, H. Inducible knockdown of monogalactosyldiacylglycerol synthase1 reveals roles of galactolipids in organelle differentiation in Arabidopsis cotyledons (2014), Plant Physiol., 166, 1436-1449.
[Basnet 2019] Basnet, R.; Zhang, J.; Hussain, N.; Shu, Q. Characterization and mutational analysis of a monogalactosyldiacylglycerol synthase gene OsMGD2 in rice (2019), Front. Plant Sci., 10, 992 .
[Zhang 2016] Zhang, M.; Deng, X.; Yin, L.; Qi, L.; Wang, X.; Wang, S.; Li, H. Regulation of galactolipid biosynthesis by overexpression of the rice MGD gene contributes to enhanced aluminum tolerance in tobacco (2016), Front. Plant Sci., 7, 337 .
[Nitenberg 2020] Nitenberg, M.; Makshakova, O.; Rocha, J.; Perez, S.; Marechal, E.; Block, M.A.; Girard-Egrot, A.; Breton, C. Mechanism of activation of plant monogalactosyldiacylglycerol synthase 1 (MGD1) by phosphatidylglycerol (2020), Glycobiology, 30, 396-406 .
[Fujii 2017] Fujii, S.; Kobayashi, K.; Nagata, N.; Masuda, T.; Wada, H. Monogalactosyldiacylglycerol facilitates synthesis of photoactive protochlorophyllide in etioplasts (2017), Plant Physiol., 174, 2183-2198 .